# CCDC6
Organism: Homo sapiens
Identifier: Q16204
Protein name: Coiled-coil domain-containing protein 6

Regulation collected from pathway and interaction resources:
MAPK3 (Mitogen-activated protein kinase 3) activates CCDC6 [HPRD, HPRD-phos, PhosphoPoint, PhosphoSite, SIGNOR, iPTMnet, phosphoELM; PMID 14712216, 15144186, 15302935, 16964243, 17287340, 18212344, 18669648, 18691976, 19413330, 19415658, 19651622, 19664994, 19664995, 20068231, 20166139, 17081983]
ATM (Serine-protein kinase ATM) activates CCDC6 [PhosphoSite, RLIMS-P, SIGNOR, Sparser, iPTMnet; PMID 17420723, 23108047]
CDK2 (Cyclin-dependent kinase 2) activates CCDC6 [HPRD, NetworKIN, PhosphoSite, SIGNOR, iPTMnet, phosphoELM; PMID 17570479, 14712216]
FBXW7 (F-box/WD repeat-containing protein 7) inhibits CCDC6 [HINT, SIGNOR; PMID 23108047, 25885523]
CHEK1 (Serine/threonine-protein kinase Chk1) acts on CCDC6 [HPRD, PhosphoSite, iPTMnet, phosphoELM; PMID 14712216]
AR (Androgen receptor) regulates transcription of CCDC6 [HTRIdb; PMID 20610535]
FOXP3 (Forkhead box protein P3) regulates transcription of CCDC6 [HTRIdb; PMID 20554955]
Small molecules without a cited paper, each acts on CCDC6: 134436906 [CancerDrugsDB]
Phosphorylation at Ser240 by CHEK1 [HPRD, PhosphoSite, phosphoELM]
Phosphorylation at Ser244 by MAPK3 [HPRD, KEA, PhosphoSite, SIGNOR, phosphoELM; PMID 14712216, 15144186, 15302935, 16964243, 17287340, 18212344, 18669648, 18691976, 19413330, 19415658, 19651622, 19664994, 19664995, 20068231, 20166139, 17081983]; CDK2 [HPRD, KEA, PhosphoSite, SIGNOR, phosphoELM; PMID 17570479, 14712216]; CHEK1 [HPRD, PhosphoSite, phosphoELM]
Phosphorylation at Thr434 by ATM [PhosphoSite, RLIMS-P, SIGNOR, Sparser; PMID 23108047]
Binding partners, no direction known: CENPQ [HINT, HuRI, IntAct; PMID 33961781, 32296183]; MTUS2 [HINT, HuRI, IntAct; PMID 33961781, 32296183]; PPP4C [HINT, HPRD, IntAct, SPIKE; PMID 17353931, 18715871, 19156129, 27880917, 33961781, 17145710]; RALBP1 [HINT, HuRI, IntAct; PMID 32203420, 33961781, 32296183]

Intercellular roles and location: intracellular